Relations of Homo sapiens NFE4 in Comparative Toxicogenomics Database, through Pathway Commons

NFE4 is affected by Resveratrol [PMID 23557933]; S-(1,2-dichlorovinyl)-L-cysteine [PMID 35811015]; lipopolysaccharide [PMID 35811015]; propofol [PMID 35238236]; silicon dioxide [PMID 23806026].